Pathway: dUMP biosynthesis
Organism: Burkholderia mallei (strain ATCC 23344)

Class: Pyrimidine metabolism

Sub-pathway: dUMP from dCTP (dUTP route)
Step 1 of 2: dCTP deaminase, gene dcd (BMA0714), UniProt Q62LD5, EC 3.5.4.13
  dCTP + H2O + H(+) = dUTP + NH4(+) [RHEA:22680]
  Evidence for the pathway: by sequence model
Step 2 of 2: Deoxyuridine 5'-triphosphate nucleotidohydrolase, gene dut (BMA2245), UniProt Q62HL1, EC 3.6.1.23
  dUTP + H2O = dUMP + diphosphate + H(+) [RHEA:10248]
  Cofactors: Mg(2+)
  Evidence for the pathway: by sequence model
